Curated chemical-gene interactions, Comparative Toxicogenomics Database
Organism: Azumapecten farreri

Effects on cell and tissue processes:
- [sodium arsenate affects glutathione metabolic process] which results in increased abundance of the compound, in Gills (PMID 36459772)
- [sodium arsenite affects glutathione metabolic process] which results in increased abundance of the compound, in Gills (PMID 36459772)

Compound: Glutathione (MeSH D005978)
